Organism: Bacillus subtilis (strain 168)

Sub-pathway: GMP from XMP (L-Gln route)
Step 1 of 1: GMP synthase [glutamine-hydrolyzing], gene guaA (BSU06360), UniProt P29727, EC 6.3.5.2
  XMP + L-glutamine + ATP + H2O = GMP + L-glutamate + AMP + diphosphate + 2 H(+) [RHEA:11680]

Pathway: GMP biosynthesis (purine metabolism) in Bacillus subtilis (strain 168).
